Organism: Escherichia coli (strain SMS-3-5 / SECEC)

Member: Ethanolamine ammonia-lyase small subunit, gene eutC (EcSMS35_2595), UniProt B1LMN4, EC 4.3.1.7
  ethanolamine = acetaldehyde + NH4(+) [RHEA:15313]
  Cofactors: adenosylcob(III)alamin
  Location: Bacterial microcompartment
  Evidence for the pathway: by sequence model

Pathway: ethanolamine degradation (amine and polyamine degradation) in Escherichia coli (strain SMS-3-5 / SECEC).
